A KEGG ortholog group

Pathways:
Ribosome (map03010)

Functional classification:
KEGG Orthology (KO) > Brite Hierarchies > Protein families: genetic information processing > Ribosome
KEGG Orthology (KO) > Brite Hierarchies > RNA family > Non-coding RNAs
Ribosome > Ribosomal RNAs > Mitochondrial rRNA
Non-coding RNAs > Ribosomal RNA > Mitochondrial rRNA

This ortholog is mitochondrial 12S ribosomal RNA.
KEGG ortholog K26191
Symbol: s-rRNA

Genes in model organisms:
Homo sapiens (human): MT-RNR1
Mus musculus (house mouse): mt-Rnr1
Drosophila melanogaster (fruit fly): srRNA
Caenorhabditis elegans (nematode): KEF34_r02
Rattus norvegicus (rat): mt-Rnr1
Danio rerio (zebrafish): mt-rnr1

References:
Eperon IC et al. Distinctive sequence of human mitochondrial ribosomal RNA genes. Nature 286:460-7 (1980) PMID:6157106
